homeobox protein Nkx-2.2
KEGG ortholog K08029
Symbol: NKX2-2

[Pathways]
Maturity onset diabetes of the young (map04950)

[Functional classification]
KEGG Orthology (KO) > Brite Hierarchies > Protein families: genetic information processing > Transcription factors
Transcription factors > Eukaryotic type > Helix-turn-helix > Homeo domain ANTP: NKL

[Genes in model organisms]
Homo sapiens (human): NKX2-2
Mus musculus (house mouse): Nkx2-2
Drosophila melanogaster (fruit fly): vnd
Rattus norvegicus (rat): Nkx2-2
Danio rerio (zebrafish): nkx2.2a, nkx2.2b

[References]
Sander M et al. Homeobox gene Nkx6.1 lies downstream of Nkx2.2 in the major pathway of beta-cell formation in the pancreas. Development 127:5533-40 (2000)
